A KEGG ortholog group

Functional classification
- KEGG Orthology (KO) > Brite Hierarchies > Protein families: genetic information processing > Chaperones and folding catalysts
- Chaperones and folding catalysts > Other chaperones and cochaperones > Others

Name of this ortholog: torsin-2A
KEGG ortholog K22999
Symbol: TOR2A

Genes in model organisms
- Homo sapiens (human): TOR2A
- Mus musculus (house mouse): Tor2a
- Rattus norvegicus (rat): Tor2a
- Danio rerio (zebrafish): tor2a

References
- Shichiri M et al. Salusins: newly identified bioactive peptides with hemodynamic and mitogenic activities. Nat Med 9:1166-72 (2003) PMID:12910263
